CMP-3-deoxy-D-manno-octulosonate biosynthesis in Salmonella paratyphi A (strain ATCC 9150 / SARB42)

Class: Nucleotide-sugar biosynthesis

Sub-pathway: CMP-3-deoxy-D-manno-octulosonate from 3-deoxy-D-manno-octulosonate and CTP
Step 1 of 1: 3-deoxy-manno-octulosonate cytidylyltransferase, gene kdsB (SPA1810), UniProt Q5PGF5, EC 2.7.7.38
  3-deoxy-alpha-D-manno-oct-2-ulosonate + CTP = CMP-3-deoxy-beta-D-manno-octulosonate + diphosphate [RHEA:23448]
  Location: Cytoplasm
  Evidence for the pathway: by sequence model
